Organism: Drosophila melanogaster
Source: FlyPhoneDB

Ligand -> receptor pairs (+ joins subunits):
- aos -> Egfr
- grk -> Egfr
- Krn -> Egfr
- spi -> Egfr
- vn -> Egfr
- boss -> sev

Ligand-side genes: Krn; aos (Protein giant-lens); boss (Protein bride of sevenless); grk (Protein gurken); spi (Protein spitz); vn (Protein vein)
Receptor genes: Egfr (Epidermal growth factor receptor); sev (Protein sevenless)

Signalling family: EGFR signaling pathway